Text mining of the figure suggests these Homo sapiens genes: CP, SELPLG, ATF2, MSN, CD36, F2, ETS1, SPN, CD46, HLA-DOA, CD3G, CD22, CD3D, HLA-DOB, EBF1, PTPRCAP, IL4, HLA-DMB

Caption: Network representation of altered cellular functions during colonization of the mouse colon by A. muciniphila for the gene ontology (GO) category “immune response.” The network shows that most of the genes regulating the immune response are up-regulated during colonization. Central regulatory genes encode growth factors (e.g., Igf1), cell surface molecules (Cd19, Cd37), (receptor) phosphatases (Ptprc or Cd45), and protein kinases (Lck, Fyn) that regulate (immune) cell proliferation and differentiation. The protein interaction network was derived from the transcription data using ingenuity pathway analysis (IPA). Nodes indicate proteins, the yellow lines connecting them represent interactions (e.g., protein–protein binding or phosphorylation events) that are mapped by Ingenuity’s knowledge base (see ). Colors indicate altered transcription of the encoding genes, with deeper shades of red indicating stronger up-regulation, and deeper shades of green indicating stronger down-regulation. The genes and their encoded proteins that are used to reconstruct specific networks were selected based on overrepresentation of GO categories (“cellular functions” in IPA) and involvement in significantly (see ) modulated canonical pathways. The overlays with blue radiating lines represent some of these canonical pathways (CP) and are useful to indicate in which cellular pathways differentially regulated genes and their interacting products participate for the given GO categories. Note that in this network exemplifying the genetic regulation of the mouse colonic immune response to A. muciniphila, most of the genes are up-regulated, indicating that the immune response was induced following colonization of these bacteria.
Paper: Modulation of Mucosal Immune Response, Tolerance, and Proliferation in Mice Colonized by the Mucin-Degrader Akkermansia muciniphila. Muriel Derrien, et al. Front Microbiol. 2011;2:166. PMC3153965, Figure 7
Pathway figure: Network representation of altered cellular functions during colonization of the mouse colon by A
